SPART (spastic paraplegia 20 (Troyer syndrome))
Signalling relations curated in SPIKE. Organism: Homo sapiens.

- Interacts with: ZFYVE9 (Y2H) [PMID 15231748]; SMURF2 (Y2H) [PMID 15231748]